Regulator: COPS8
Type: protein
Organism: Homo sapiens
Identifier: Q99627
Protein name: COP9 signalosome complex subunit 8

Targets:
- COPS8 is a component of COP9 signalosome variant 1 (complex). PMID 18850735
- COPS8 is a component of COP9 signalosome variant 2 (complex). PMID 18850735